Gibberellin A4 <=> Gibberellin A7
KEGG reaction R06617

Equation:
Gibberellin A4 <=> Gibberellin A7

Compounds:
Gibberellin A4 (C11864, C19H24O5)
Gibberellin A7 (C11867, C19H22O5)

Substrate-product pairs:
Gibberellin A4 / Gibberellin A7 (RC01651)

Pathways:
Diterpenoid biosynthesis (map00904)
Biosynthesis of secondary metabolites (map01110)

Orthologs:
GA4 desaturase (DES, K12920)

Comment:
GA4 desaturase, des
